Caption: Model showing basolateral NKA ionic and signaling pathways. Ionic pathway involves: (i) high dose cardiotonic steroids inhibiting NKA activity, (ii) increased intracellular Na+ concentration, (iii) decreased intracellular K+ concentration, and (iv) increased intracellular Ca2+ concentration inducing genomic effects in the nucleus. Signaling pathway involves: (i) low dose cardiotonic steroid binding, (ii) release of Src, (iii) activation of EGFR, and (iv) signaling cascade activation of mitogen-activated protein kinase kinase (MEK/ERK), ROS generation, PLC/PKC activation, and PI3K/Akt activation.
Paper: Sodium Transporters in Human Health and Disease. Kenneth B. Gagnon, et al. Front Physiol. 2020;11:588664. PMC7947867, F3
Pathway figure: Model showing basolateral NKA ionic and signaling pathways
